Organism: Pseudomonas syringae pv. syringae (strain B728a)

Member: 3-ketoacyl-CoA thiolase, gene fadA (Psyr_3289), UniProt Q4ZRA1, EC 2.3.1.16
  an acyl-CoA + acetyl-CoA = a 3-oxoacyl-CoA + CoA [RHEA:21564]
  Location: Cytoplasm
  Evidence for the pathway: by sequence model
Member: Fatty acid oxidation complex subunit alpha, gene fadB (Psyr_3290), UniProt Q4ZRA0, EC 4.2.1.17, 5.1.2.3, 5.3.3.8, 1.1.1.35
  a (3S)-3-hydroxyacyl-CoA + NAD(+) = a 3-oxoacyl-CoA + NADH + H(+) [RHEA:22432]
  a (3S)-3-hydroxyacyl-CoA = a (2E)-enoyl-CoA + H2O [RHEA:16105]
  a 4-saturated-(3S)-3-hydroxyacyl-CoA = a (3E)-enoyl-CoA + H2O [RHEA:20724]
  (3S)-3-hydroxybutanoyl-CoA = (3R)-3-hydroxybutanoyl-CoA [RHEA:21760]
  a (3Z)-enoyl-CoA = a 4-saturated (2E)-enoyl-CoA [RHEA:45900]
  a (3E)-enoyl-CoA = a 4-saturated (2E)-enoyl-CoA [RHEA:45228]
  Function: Involved in the aerobic and anaerobic degradation of long-chain fatty acids via beta-oxidation cycle. Catalyzes the formation of 3-oxoacyl-CoA from enoyl-CoA via L-3-hydroxyacyl-CoA. It can also use D-3-hydroxyacyl-CoA and cis-3-enoyl-CoA as substrate.
  Evidence for the pathway: by sequence model

Pathway: fatty acid beta-oxidation (lipid metabolism) in Pseudomonas syringae pv. syringae (strain B728a).
